# CCC complex
Organism: Homo sapiens
Source: HGNC, mainclass

Members (10):
CCDC22, CCDC93, COMMD1, COMMD10, COMMD3, COMMD4, COMMD6, COMMD7, COMMD8, COMMD9